MAPK4 (Homo sapiens): relations recorded in PhosphoSitePlus

MAPK4 controls phosphorylation of AKT1 [PMID 8978681, 9228007, 9445477, 9690513, 10400692, 10601311 and 495 more].